Regulon: GltC2 regulon
Species: Paenibacillus sp. JDR-2
Database: RegPrecise 3
Biological process: Glutamate metabolism
Effector: Glutamate; 2-oxoglutarate; RocG, glutamate dehydrogenase
Regulator family: LysR
Regulator locus tag: Pjdr2_1709
Regulog: GltC2 - Bacillales
Regulator type: Transcription factor
Regulation mode: activator
Size: 2 genes in 2 operons
Method: comparative genomics reconstruction; positions are relative to the first gene's start codon

Regulated operons:
Operon gltC2
  Site: ATATTAATATCAAAT at -100 (score 4.6)
  gltC2 (Pjdr2_1709): Transcriptional activator of glutamate synthase, LysR family
Operon gdhA
  Site: ATTTGATATTAATAT at -82 (score 4.6)
  gdhA (Pjdr2_1708): NADP-specific glutamate dehydrogenase (EC 1.4.1.4)
